Organism: Plasmodium falciparum 3D7
Source: Malaria Parasite Metabolic Pathways (MPMP)

Proteins in the map:
- PF3D7_1325900: conserved Plasmodium protein, unknown function
- PF3D7_0818900: PfHsp70-1
- PF3D7_1034700: ADP-ribosylation factor, putative
- PF3D7_1116800
- PF3D7_1149200: ring-infected erythrocyte surface antigen
- PF3D7_1353200: membrane associated histidine-rich protein 2
- PF3D7_1357000: elongation factor 1-alpha
- PF3D7_1462800: glyceraldehyde-3-phosphate dehydrogenase
- PF3D7_1471100: exported protein 2
- PF3D7_0102200: ring-infected erythrocyte surface antigen
- PF3D7_0102500: erythrocyte binding antigen-181
- PF3D7_0220800
- PF3D7_0302500
- PF3D7_1477000
- PF3D7_0501000: Plasmodium exported protein, unknown function
- PF3D7_0501300
- PF3D7_0501600
- PF3D7_0619400: cell division cycle protein 48 homologue, putative
- PF3D7_0905400
- PF3D7_0929400: high molecular weight rhoptry protein 2
- PF3D7_1246200: actin I
- PF3D7_0803800: proteasome subunit beta type-4
- PF3D7_0708400: heat shock protein 90
- PF3D7_0727400: proteasome subunit alpha type-5, putative
- PF3D7_1015600: heat shock protein 60
- PF3D7_1117700: GTP-binding nuclear protein RAN/TC4
- PF3D7_1353800: proteasome subunit alpha type-4, putative
- PF3D7_1357100: elongation factor 1-alpha
- PF3D7_1444800: fructose-bisphosphate aldolase
- PF3D7_1470900: proteasome subunit beta type-2, putative
- PF3D7_0302200: cytoadherence linked asexual protein 3.2
- PF3D7_0317000: proteasome subunit alpha type-3, putative
- PF3D7_0608500: proteasome subunit alpha type-2, putative
- PF3D7_0915400: ATP-dependent 6-phosphofructokinase
- PF3D7_0917900: PfHsp70-2
- PF3D7_0922600: glutamine synthetase, putative
- PF3D7_0930300: merozoite surface protein 1

This is the pathway Components of exosomes

Category: Physiology > Protein Export
